SBML model, repository idlip/cg-pipeline: Signaling by Retinoic Acid (part 2 of 2)

Organism: Homo sapiens
Publication: PMID 21529158, PMID 24393720, PMID 21621639, PMID 21718801
Annotated as: Reactome R-HSA-5362517

Vitamin A (retinol) can be metabolised into active retinoid metabolites that function either as a chromophore in vision or in regulating gene expression transcriptionally and post-transcriptionally. Genes regulated by retinoids are essential for reproduction, embryonic development, growth, and multiple processes in the adult, including energy balance, neurogenesis, and the immune response. The retinoid used as a cofactor in the visual cycle is 11-cis-retinal (11cRAL). The non-visual cycle effects of retinol are mediated by retinoic acid (RA), generated by two-step conversion from retinol (Napoli 2012). All-trans-retinoic acid (atRA) is the major activated metabolite of retinol. An isomer, 9-cis-retinoic acid (9cRA) has biological activity, but has not been detected in vivo, except in the pancreas. An alternative route involves BCO1 cleavage of carotenoids into retinal, which is then reduced into retinol in the intestine (Harrison 2012). The two isomers of RA serve as ligands for retinoic acid receptors (RAR) that regulate gene expression. (Das et al. 2014). RA is catabolised to oxidised metabolites such as 4-hydroxy-, 18-hydroxy- or 4-oxo-RA by CYP family enzymes, these metabolites then becoming substrates for Phase II conjugation enzymes (Ross and Zolfaghari 2011).


Reactions
1. SUMO-CRABP2 binds atRA: SUMO-K102-CRABP2 [cytosol] + atRA [cytosol] => SUMO-K102-CRABP2:atRA [cytosol]
   Reactome R-HSA-5334827, PMID 7704533, PMID 15866176, PMID 21998312, PMID 11909957
   Cellular retinoic acid-binding protein 2 (CRABP2) is a cytosolic, lipid-binding protein thought to bind its natural ligand, all-trans-retinoic acid (atRA) and mediate its delivery to retinoic acid receptors (RARs) within the nucleus (Kleywegt et al. 1994). CRABP2 forms a beta-barrel structure within which a hydrophobic ligand can be accommodated. Once atRA binds to CRABP2, the resulting complex translocates to the nucleus (Budhu and Noy 2002). A ligand activated nuclear-localisation signal appears to be critical for nuclear localisation (Sessler and Noy 2005). Sumoylation of CRABPs is also essential for atRA-induced dissociation of CRABPs from the ER membrane. For CRABP2, the site K102 is sumoylated (Majumdar et al. 2011).
2. FABP5 dissociates from RXRA:PPARD:atRA: RXRA:PPARD:atRA:FABP5 [nucleoplasm] => RXRA:PPARD:atRA [nucleoplasm] + FABP5 [nucleoplasm]
   Reactome R-HSA-5634100, PMID 20042001, PMID 22871568, PMID 23991366
   In the nucleus, all-trans-retinoic acid (atRA), bounds to epidermal fatty acid-binding protein (FABP5), is transferred to the heterodimeric complex of retinoic acid receptor alpha RXRA) and peroxisome proliferator-activated receptor delta (PPARD). When bound to PPARD, atRA can significantly increase the expression of proteins involved in fatty acid oxidation and energy metabolism via its induction of PPARD (Wolf 2010, Amengual et al. 2012, Noy 2013).
3. CYP26A1,B1,C1 4-hydroxylate atRA: H+ [cytosol] + O2 [cytosol] + SUMO-CRABP1:atRA [cytosol] + NADPH [cytosol] => NADP+ [cytosol] + SUMO-K-CRABP1 [cytosol] + 4OH-atRA [cytosol] + H2O [cytosol]
   catalyst: CYP26A1,B1,C1 [endoplasmic reticulum membrane]
   Reactome R-HSA-5362525, GO:0008401, PMID 22019272, PMID 14532297, PMID 21529158
   All-trans-retinoic acid (atRA) is a biologically activated metabolite of vitamin A (retinol) and is essential for reproduction, embryonic development, growth, and multiple processes in the adult, including energy balance, neurogenesis, and the immune response. Cytochrome P450 26A1 and B1 (CYP26A1 and B1) play a key role in retinoid metabolism (Ross and Zolfaghari 2011). They 4-hydroxylate all-trans-retinoic acid (atRA), delivered by CRABP1, to form all-trans-4-hydroxyretinoic acid (4OH-atRA) which can then be eliminated from the body. CYP26A1 and B1 are also able to 4-hydroxylate 9-cis-retinoic acid and 13-cis-retinoic acid (9cRA and 13cRA respectively) in vitro. These enzymes are also produce 18-hydroxy and 4-oxo forms of these retinoic acids (not shown here).The inactivation of RA by CYP
4. SUMO-CRABP2:atRA translocates from cytosol to nucleus: SUMO-K102-CRABP2:atRA [cytosol] => SUMO-K102-CRABP2:atRA [nucleoplasm]
   Reactome R-HSA-5634104, PMID 7704533, PMID 15866176, PMID 21998312, PMID 11909957
   Cellular retinoic acid-binding protein 2 (CRABP2) is a cytosolic, lipid-binding protein thought to bind its natural ligand, all-trans-retinoic acid (atRA) and mediate its delivery to retinoic acid receptors (RARs) within the nucleus (Kleywegt et al. 1994). CRABP2 forms a beta-barrel structure within which a hydrophobic ligand can be accommodated. Once atRA binds to CRABP2, the resulting complex translocates to the nucleus (Budhu and Noy 2002). A ligand activated nuclear-localisation signal appears to be critical for nuclear localisation (Sessler and Noy 2005). Sumoylation of CRABPs is also essential for atRA-induced dissociation of CRABPs from the ER membrane. For CRABP2, the site K102 is sumoylated (Majumdar et al. 2011).
5. AKR1C3 reduces atRAL to atROL: H+ [cytosol] + atRAL [cytosol] + NADPH [cytosol] => NADP+ [cytosol] + atROL [cytosol]
   catalyst: AKR1C3 [cytosol]
   Reactome R-HSA-5615668, GO:0052650, EC 1.1.1.300, PMID 21851338
   The cytosolic aldo-keto reductase 1C3 (AKR1C3) can reduce all-trans-retinal (atRAL) to all-trans-retinol (atROL) (Ruiz et al. 2011). AKR1C3 functions to reduce synthesis of atRA to prevent toxic or teratogenic effects of excess atRA.
6. ADH1A,1C,4 oxidise atROL to atRAL in vitro: atROL [cytosol] + NAD+ [cytosol] => H+ [cytosol] + NADH [cytosol] + atRAL [cytosol]
   catalyst: ADH1A,1C,4 dimers [cytosol]
   Reactome R-HSA-5362564, GO:0004745, EC 1.1.1.105, PMID 3013304, PMID 2935875, PMID 1889753, PMID 9228021
   Some alcohol dehydrogenases (ADHs) utilise NAD+ as cofactor to reversibly oxidise all-trans-retinol (atROL) to all-trans-retinal (atRAL), a retinoid aldehyde, in vitro (von Bahr-Lindstrom et al. 1986, Ikuta et al. 1986, von Bahr-Lindstrom et al. 1991, Xie et al. 1997). ADH1A (ADH1) and ADH4 have high activity and ADH1C (ADH3) has low activity with non-physiological amounts of retinol in vitro. ADH1A and ADH1C metabolize toxic amounts of retinol in vivo, but ADH4 does not. Physiological contributions of ADHs to retinol metabolism have not been demonstrated, in contrast to RDHs.
7. ALDHs oxidise atRAL to atRA: atRAL [cytosol] + NAD+ [cytosol] + H2O [cytosol] => H+ [cytosol] + NADH [cytosol] + atRA [cytosol]
   catalyst: ALDH1A1,2,3 tetramers [cytosol]
   Reactome R-HSA-5362522, GO:0001758, EC 1.2.1.36, PMID 8493914, PMID 23220587, PMID 18805086
   Several aldehyde dehydrogenases catalyse the irreversible oxidation of retinal to retinoic acid. ALDH1A1, 2 and 3 utilise NAD+ as cofactor to oxidise all-trans-retinal (atRAL) to all-trans-retinoic acid (atRA). They are cytosolic enzymes which are functional in their homotetrameric states (Yoshida et al. 1993, Duester 2008, Bchini et al. 2013).
8. CRABP1 binds atRA: atRA [cytosol] + SUMO-K-CRABP1 [cytosol] => SUMO-CRABP1:atRA [cytosol]
   Reactome R-HSA-5622134, PMID 10839978
   All-trans-retinoic acid (atRA) metabolism can be mediated by CYP26 degradation. Cellular retinol-binding protein I (CRABP1) binds and delivers atRA to CY26 enzymes (Noy 2000).
9. RAR:RXR binds SUMO-CRABP2:atRA: SUMO-K102-CRABP2:atRA [nucleoplasm] + RAR:RXR [nucleoplasm] => SUMO-CRABP2:atRA:RAR:RXR [nucleoplasm]
   Reactome R-HSA-5334854, PMID 21998312, PMID 19850744, PMID 20215566, PMID 18542081
   In the nucleus, cellular retinoic acid binding protein 2 (CRABP2), bound to all trans retinoic acid (atRA), directly binds to heterodimeric nuclear retinoic acid receptors (RAR:RXR) to form a complex through which atRA is channeled from the binding protein to RAR (Majumdar et al. 2011). The RAR:RXR heterodimer can be formed between any of three receptor isoforms for each; RARA, RARB, or RARG with RXRA, RXRB, or RXRG (Neiderreither and Dolle 2008). RARA requires sumoylation and phosphorylation for ligand binding and nuclear localisation (Zhu et al. 2009, Santos and Kim 2010).RAR:RXR bind to their RA response elements (RARE, composed of tandem direct repeats of 5'-AGGTCA-3' spaced by either 2 bp or 5 bp (DR2, DR5) in response to their physiological ligand atRA, and regulate gene expression i
10. RDH13 reduces atRAL to atROL: atRAL [mitochondrial intermembrane space] + NADPH [mitochondrial intermembrane space] + H+ [mitochondrial intermembrane space] => atROL [mitochondrial intermembrane space] + NADP+ [mitochondrial intermembrane space]
   catalyst: RDH13 [mitochondrial inner membrane]
   Reactome R-HSA-5623643, GO:0052650, EC 1.1.1.300, PMID 18039331
   Multiple reductases may contribute to the reduction of all-trans-retinal (atRAL) to all-trans-retinol (atROL). Human retinol dehydrogenase 13 (RDH13) is located on the outer surface of the mitochondrial inner membrane where it is thought to protect mitochondria against oxidative stress associated with the highly reactive retinaldehyde (Belyaeva et al. 2008).
11. CYP26C1 4-hydroxylates 9cRA: H+ [cytosol] + O2 [cytosol] + 9cRA [cytosol] + NADPH [cytosol] => NADP+ [cytosol] + 4OH-9cRA [cytosol] + H2O [cytosol]
   catalyst: CYP26C1 [endoplasmic reticulum membrane]
   Reactome R-HSA-211923, GO:0008401, PMID 14532297
   Endogenous retinoic acids (RA) which play a role in gene regulation exist as either cis or trans isomers. While CYP26C1 can also hydroxylate the trans form, it is unique in 4-hydroxylating the 9-cis isomer of RA (9cRA) in vitro (Taimi et al. 2004). However, the importance of 9cRA as an endogenous retinoid outside of the pancreas has not been demonstrated.
12. RXRA:PPARD binds FABP5:atRA: FABP5:atRA [nucleoplasm] + RXRA:PPARD [nucleoplasm] => RXRA:PPARD:atRA:FABP5 [nucleoplasm]
   Reactome R-HSA-5422942, PMID 20042001, PMID 22871568, PMID 23991366
   In the nucleus, all-trans-retinoic acid (atRA), bounds to epidermal fatty acid-binding protein (FABP5), is transferred to the heterodimeric complex of retinoic acid receptor alpha RXRA) and peroxisome proliferator-activated receptor delta (PPARD). When bound to PPARD, atRA can significantly increase the expression of proteins involved in fatty acid oxidation and energy metabolism via its induction of PPARD (Wolf 2010, Amengual et al. 2012, Noy 2013).
13. PDK isozymes phosphorylate PDHC subunit E1: PDH complex [mitochondrial matrix] + 2 ATP [mitochondrial matrix] => 2 ADP [mitochondrial matrix] + p-lipo-PDH [mitochondrial matrix] + H+ [mitochondrial matrix]
   catalyst: PDK isozyme dimers [mitochondrial matrix]
   stimulators: NADH [mitochondrial matrix], Ac-CoA [mitochondrial matrix]
   inhibitors: PYR [mitochondrial matrix], DCA:PDK2 [mitochondrial matrix]
   Reactome R-HSA-203946, GO:0004740, EC 2.7.11.2, PMID 9405293, PMID 7499431, PMID 11485553, PMID 11486000, PMID 8798399, PMID 33739396
   The mitochondrial pyruvate dehydrogenase (PDH) complex (lipo-PDH) irreversibly decarboxylates pyruvate to acetyl CoA, thereby serving to oxidatively remove lactate, which is in equilibrium with pyruvate and link glycolysis in the cytosol to the tricarboxylic acid cycle in the mitochondria matrix. In the mitochondrial matrix, Pyruvate Dehydrogenase Kinase (PDK) catalyzes the phosphorylation of serine residues of the E1 alpha subunit of the PDH complex, inactivating it. Pyruvate negatively regulates this reaction, and NADH and acetyl CoA positively regulate it (Bao et al. 2004). Four PDK isozymes have been identified and shown to catalyze the phosphorylation of E1 alpha in vitro (Gudi et al. 1995, Kolobova et al. 2001, Rowles et al. 1996). They differ in their expression patterns and quantit
14. SUMO-CRABP2 dissociates from atRA:RAR:RXR: SUMO-CRABP2:atRA:RAR:RXR [nucleoplasm] => SUMO-K102-CRABP2 [nucleoplasm] + atRA:RAR:RXR [nucleoplasm]
   Reactome R-HSA-5634103, PMID 21998312, PMID 19850744, PMID 20215566, PMID 18542081
   In the nucleus, cellular retinoic acid binding protein 2 (CRABP2), bound to all trans retinoic acid (atRA), directly binds to heterodimeric nuclear retinoic acid receptors (RAR:RXR) to form a complex through which atRA is channeled from the binding protein to RAR (Majumdar et al. 2011). The RAR:RXR heterodimer can be formed between any of three receptor isoforms for each; RARA, RARB, or RARG with RXRA, RXRB, or RXRG (Neiderreither and Dolle 2008). RARA requires sumoylation and phosphorylation for ligand binding and nuclear localisation (Zhu et al. 2009, Santos and Kim 2010).RAR:RXR bind to their RA response elements (RARE, composed of tandem direct repeats of 5'-AGGTCA-3' spaced by either 2 bp or 5 bp (DR2, DR5) in response to their physiological ligand atRA, and regulate gene expression i
15. FABP5:atRA translocates from cytosol to nucleoplasm: FABP5:atRA [cytosol] => FABP5:atRA [nucleoplasm]
   Reactome R-HSA-5633256, PMID 10493790, PMID 21504868
   Epidermal fatty acid-binding protein (FABP5) is a cytosolic, lipid-binding protein thought to bind all-trans-retinoic acid (atRA) and mediate its delivery to retinoic acid receptors (RARs) within the nucleus (Hohoff et al. 1999, Smathers and Petersen 2011).
16. ALDH8A1 oxidises 9cRAL to 9cRA: 9cRAL [cytosol] + NAD+ [cytosol] + H2O [cytosol] => H+ [cytosol] + NADH [cytosol] + 9cRA [cytosol]
   catalyst: ALDH8A1 [cytosol]
   Reactome R-HSA-5696101, GO:0001758, EC 1.2.1.36, PMID 11007799
   Aldehyde dehydrogenase family 8 member A1 (ALDH8A1, ALDH12) can preferentially mediate the oxidation of 9-cis-retinal (9cRAL) into the retinoid X receptor ligand 9-cis-retinoic acid (9cRA) (Lin and Napoli 2000). ALDH8A1 might function in the pathway of 9-cis-retinal metabolism.
17. RDH5,RDH11 oxidise 11cROL to 11cRAL: NAD+ [cytosol] + 11cROL [cytosol] => H+ [cytosol] + 11cRAL [cytosol] + NADH [cytosol]
   catalyst: RDH5, RDH11 [endoplasmic reticulum membrane]
   Reactome R-HSA-5362721, GO:0004745, EC 1.1.1.105, PMID 20801113, PMID 10369264
   11-cis-retinol dehydrogenase (RDH5) and RDH11 catalyse the final step in the biosynthesis of 11-cis-retinal (11cRAL), the universal chromophore of visual pigments, whereas RDH8, RDH12, and DHRS3 (retSDR1) catalyze the conversion of all-trans-retinal (atRAL) into all-trans-retinol (atROL) to maintain the cycle (Parker and Crouch 2010). Defects in the RDH5 gene can cause fundus albipunctatus (RPA; MIM:136880), a rare form of stationary night blindness characterised by a delay in the regeneration of cone and rod photopigments (Yamamoto et al. 1999).
18. Acitretin binds to RAR:RXR: RAR:RXR [nucleoplasm] + acitretin [nucleoplasm] => RAR:RXR:acitretin [nucleoplasm]
   Reactome R-HSA-9009817, PMID 19144697, PMID 20676056, PMID 28223920, PMID 26069148, PMID 28367112
   Retinoids (vitamin A and its metabolites) are regulators of many cellular activities, including cellular growth and differentiation, and they mediate many essential regulatory functions. Biologically active retinoids exert their effects by binding to nuclear retinoic acid receptors (RARA, RARB and RARG), bound to their respective retinoid-X-receptors (RXRA, RXRB and RXRG). Acitretin (trade names Soriatane and Neotigason) is a second-generation synthestic retinoid. It is classed as a keratolytic agent and taken orally in the treament of severe resistant psoriasis. Acitretin is the active metabolite of etretinate and is the retinoid of choice for treating psoriasis because of its more favorable pharmacokinetic profile over etretinate. Despite clinically proven success in treating psoriasis,
19. RDH11,14,DHRS3,DRHS4 reduce atRAL to atROL: H+ [cytosol] + atRAL [cytosol] + NADPH [cytosol] => NADP+ [cytosol] + atROL [cytosol]
   catalyst: RDH11,14,DHRS3,DHRS4 [endoplasmic reticulum membrane]
   Reactome R-HSA-5419165, GO:0052650, EC 1.1.1.300, PMID 9705317, PMID 12036956, PMID 12226107, PMID 11245473, PMID 12680773, PMID 18039331
   Multiple reductases may contribute to the reduction of all-trans-retinal (atRAL) to all-trans-retinol (atROL), including RDH11 (aka PSDR1, RalR1), RDH14, DHRS3 (aka retSDR1, RDH17) and DHRS4 (aka RRD, SCAD-SRL) (Haeseleer et al. 1998, Haeseleer et al. 2002, Kedishvili et al. 2002, Lin et al. 2001, Zhen et al. 2003, Belyaeva et al. 2008).
20. RDH10,16,DHRS9,RDHE2 oxidise atROL to atRAL: NAD+ [cytosol] + atROL [cytosol] => H+ [cytosol] + NADH [cytosol] + atRAL [cytosol]
   catalyst: RDH10,16,DHRS9,RDHE2 [endoplasmic reticulum membrane]
   Reactome R-HSA-5362518, GO:0004745, EC 1.1.1.105, PMID 9677409, PMID 10329026, PMID 21621639, PMID 14596915
   Multiple retinol dehydrogenases (RDH), members of the short-chain dehydrogenase/reductase (SDR) gene family, are candidates for catalysing conversion of retinol into retinal under physiological conditions (Napoli 2012). These include RDH16 (aka RoDH-4, RDH-E, Rdh1), RDH10, DHRS9 (aka retSDR8) and RDHE2. Two of these, Rdh1 (human ortholog RDH16) and Rdh10 (human ortholog RDH10), have been knocked out in mice and display RA-associated phenotypes. Both are membrane bound oxidoreductases that reversibly catalyse the first and rate limiting step in retinoic acid biosynthesis, and use NAD+ as cofactor to the corresponding aldehyde all trans retinal (atRAL) (Gough et al. 1998, Jurukovski et al. 1999, Pecozzi et al. 2003). The other RDH are currently under study, but have not been ablated in mice.
21. FABP5 binds atRA: FABP5 [cytosol] + atRA [cytosol] => FABP5:atRA [cytosol]
   Reactome R-HSA-5622129, PMID 10493790, PMID 21504868
   Epidermal fatty acid-binding protein (FABP5) is a cytosolic, lipid-binding protein thought to bind all-trans-retinoic acid (atRA) and mediate its delivery to retinoic acid receptors (RARs) within the nucleus (Hohoff et al. 1999, Smathers and Petersen 2011).